PDK1-beta-catenin complex
Rattus norvegicus, CORUM

Synonyms: Pdpk1-Ctnnb1 complex
Cell line: IEC-18 cells
Purification: coimmunoprecipitation
Reference: PMID 26739494

Subunits (2):
- Ctnnb1 (catenin beta 1): Catenin beta-1
- Pdpk1 (3-phosphoinositide dependent protein kinase-1): 3-phosphoinositide-dependent protein kinase 1
